Caption: Jasmonic acid perception and signal transduction during abiotic stress. In the absence of abiotic stimuli or at a low level of JA-Ile, the transcription factors are repressed by JAZ proteins, thereby preventing their activation of the promoters of jasmonate-responsive genes. JAZ proteins recruit TPL and adaptor protein NINJA to form an active transcriptional repression complex that inhibits JA responses by changing the open complex to a closed one through the further recruitment of HDA6 and HDA19. Abiotic stresses elevate JA synthesis, which is readily epimerized to JA-Ile. The latter is then transported to the nucleus by the JAT1 transporter. JA-Ile facilitates the interaction of JAZ with the F-box protein COI1 within the SCF complex, leading to the proteasomal degradation of JAZ. The derepressed TF binds to the G-box element, whereupon MED25, RNA Pol II, and GTF are recruited, resulting in the expression of jasmonate-responsive genes. JA, jasmonic acid; JA-Ile, jasmonyl isoleucine; JAT1, jasmonic acid transfer protein 1; TF, transcription factor; JAZ, jasmonate ZIM domain; NINJA, novel interactor of JAZ; TPL, topless; HDA6, HDA19, histone deacetylase 6, 19; Ub, ubiquitin; E2, ubiquitin-conjugating enzymes; RBX1, ring box 1; CUL1, cullin 1; ASK1, Arabidopsis SKP1 homolog 1; COI1, coronatine insensitive 1; MED25, mediator 25; RNA Pol II, RNA polymerase II; GTF, general transcription factor.
Paper: Jasmonic Acid Signaling Pathway in Response to Abiotic Stresses in Plants. Md. Sarafat Ali, et al. Int J Mol Sci. 2020 Jan;21(2):621. PMC7013817, F4
Pathway figure: Jasmonic acid perception and signal transduction during abiotic stress
